MNXR119067: [amino group carrier protein]-ornithine hydrolase

Reaction: C-terminal-gamma-(L-ornithyl)-L-glutamyl residue (MNXM147041) + H2O (WATER) = L-glutamo group (MNXM728952) + L-ornithine (MNXM741175)
Not balanced or not checked.
Compounds:
- C-terminal-gamma-(L-ornithyl)-L-glutamyl residue (MNXM147041; chebi:136763), C10H17N3O5*, charge -1, SMILES [*]N[C@@H](CCC(=O)N[C@@H](CCC[NH3+])C(=O)[O-])C(=O)[O-]
- H2O (WATER; mnx:WATER), H2O, charge 0, SMILES [H]O[H]
- L-glutamo group (MNXM728952; chebi:46854), C5H8NO4*, charge 0, SMILES [*]N[C@@H](CCC(=O)O)C(=O)O
- L-ornithine (MNXM741175; chebi:46911), C5H13N2O2, charge 1, SMILES [NH3+]CCC[C@H]([NH3+])C(=O)[O-]
EC numbers: 3.5.1.132 ([amino group carrier protein]-ornithine hydrolase)

The same reaction in each source database:
- MetaCyc RXN-15004: an [amino-group carrier protein]-C-terminal-gamma-(L-ornithyl)-L-glutamate + H2O => L-ornithine + an [amino-group carrier protein]-C-terminal-L-glutamate
